Ligand: AZD3463
Type: synthetic organic

Targets:
ALK receptor tyrosine kinase [ALK] (inhibitor, inhibition; pIC50 8.0; human)
Insulin-like growth factor I receptor [IGF1R] (inhibitor, inhibition; pIC50 8.0; human)